Ligand: BT7480
Type: peptide

Targets:
4-1BB [TNFRSF9] (agonist; pKd 8.4; human; PMID 35819182)
nectin cell adhesion molecule 4 [NECTIN4] (binding; pKd 8.3; human; PMID 35819182)